Phospholipid Biosynthesis (MetaCyc pathway class)

ModelSEED biochemistry holds 232 reactions in this class.

Broader classes: Fatty Acid and Lipid Biosynthesis

Narrower classes: Cardiolipin Biosynthesis; CDP-diacylglycerol Biosynthesis; Phosphatidylcholine Biosynthesis; Phosphatidylethanolamine Biosynthesis; Phosphatidylglycerol Biosynthesis; Phosphatidylinositol Biosynthesis; Phosphatidylserine Biosynthesis

Pathways whose reactions all fall in this class (47):
- 1D-myo-inositol hexakisphosphate biosynthesis II (mammalian) (5 reactions)
- 3-phosphoinositide biosynthesis (9 reactions)
- archaetidylinositol biosynthesis (12 reactions)
- archaetidylserine and archaetidylethanolamine biosynthesis (13 reactions)
- cardiolipin and phosphatidylethanolamine biosynthesis (Xanthomonas) (29 reactions)
- cardiolipin biosynthesis I (9 reactions)
- cardiolipin biosynthesis II (9 reactions)
- cardiolipin biosynthesis III (9 reactions)
- CDP-archaeol biosynthesis (8 reactions)
- CDP-diacylglycerol biosynthesis I (14 reactions)
- CDP-diacylglycerol biosynthesis II (9 reactions)
- CDP-diacylglycerol biosynthesis III (10 reactions)
- choline biosynthesis III (3 reactions)
- D-myo-inositol (1,3,4)-trisphosphate biosynthesis (3 reactions)
- D-myo-inositol (1,4,5)-trisphosphate biosynthesis (6 reactions)
- D-myo-inositol (1,4,5,6)-tetrakisphosphate biosynthesis (4 reactions)
- D-myo-inositol (3,4,5,6)-tetrakisphosphate biosynthesis (4 reactions)
- D-myo-inositol-5-phosphate metabolism (4 reactions)
- diacylglycerol biosynthesis (PUFA enrichment in oilseed) (1 reactions)
- inositol diphosphates biosynthesis (9 reactions)
- phosphatidate biosynthesis (yeast) (5 reactions)
- phosphatidate metabolism, as a signaling molecule (6 reactions)
- phosphatidylcholine biosynthesis I (4 reactions)
- phosphatidylcholine biosynthesis II (5 reactions)
- phosphatidylcholine biosynthesis III (5 reactions)
- phosphatidylcholine biosynthesis IV (5 reactions)
- phosphatidylcholine biosynthesis V (3 reactions)
- phosphatidylcholine biosynthesis VI (2 reactions)
- phosphatidylcholine biosynthesis VII (2 reactions)
- phosphatidylethanolamine biosynthesis I (27 reactions)
- phosphatidylethanolamine biosynthesis II (5 reactions)
- phosphatidylethanolamine biosynthesis III (24 reactions)
- phosphatidylglycerol biosynthesis I (plastidic) (17 reactions)
- phosphatidylglycerol biosynthesis II (non-plastidic) (22 reactions)
- phosphatidylinositol biosynthesis I (bacteria) (4 reactions)
- phosphatidylinositol biosynthesis II (eukaryotes) (2 reactions)
- phosphatidylserine biosynthesis I (1 reactions)
- phosphatidylserine biosynthesis II (24 reactions)
- phospholipid desaturation (42 reactions)
- phospholipid remodeling (phosphatidate, yeast) (2 reactions)
- phospholipid remodeling (phosphatidylcholine, yeast) (3 reactions)
- phospholipid remodeling (phosphatidylethanolamine, yeast) (4 reactions)
- plasmalogen biosynthesis (20 reactions)
- superpathway of inositol phosphate compounds (31 reactions)
- superpathway of phosphatidylcholine biosynthesis (13 reactions)
- superpathway of phospholipid biosynthesis I (bacteria) (54 reactions)
- superpathway of phospholipid biosynthesis II (plants) (96 reactions)